Cd36 (MGI:MGI:107899)
GO-CAM causal activity model. Organism: Mus musculus.

Annotated activities:
- Cd36 has high-density lipoprotein particle binding [direct assay: PMID 14729860]
- Cd36 has lipoteichoic acid immune receptor activity [mutant phenotype: PMID 16061696]
- Cd36 acts causally upstream of or within positive regulation of MAPK cascade [mutant phenotype: PMID 15690042]
- Cd36 acts causally upstream of or within cellular response to bacterial lipopeptide (occurs in macrophage) [mutant phenotype: PMID 15690042]
- Cd36 acts causally upstream of or within apoptotic cell clearance (occurs in mammary gland epithelium) [mutant phenotype: PMID 15647754]
- Cd36 acts causally upstream of or within positive regulation of interleukin-12 production [mutant phenotype: PMID 16061696]
- Cd36 acts causally upstream of or within cellular response to lipoteichoic acid (occurs in macrophage) [mutant phenotype: PMID 15690042]
- Cd36 acts causally upstream of or within cellular response to lipoteichoic acid [mutant phenotype: PMID 16061696]
- Cd36 acts causally upstream of or within positive regulation of phagocytosis, engulfment [direct assay: PMID 16061696]
- Cd36 acts causally upstream of or within defense response to Gram-positive bacterium (input Staphylococcus aureus) [mutant phenotype: PMID 16061696]
- Cd36 acts causally upstream of or within positive regulation of interleukin-6 production [mutant phenotype: PMID 16061696]
- Cd36 acts causally upstream of or within positive regulation of tumor necrosis factor production [mutant phenotype: PMID 15690042, PMID 16061696]
- Cd36 acts causally upstream of or within positive regulation of macrophage cytokine production [mutant phenotype: PMID 16061696]
- Cd36 acts causally upstream of or within response to bacterium [expression pattern: PMID 23012479]
- Cd36 acts causally upstream of or within positive regulation of canonical NF-kappaB signal transduction [mutant phenotype: PMID 16061696]
- Cd36 acts causally upstream of or within cellular response to lipopolysaccharide (occurs in peritoneal macrophage) [mutant phenotype: PMID 16061696]
- Cd36 acts causally upstream of or within phagocytosis, recognition [direct assay: PMID 16061696]
Other statements:
- Cd36 (located in Golgi apparatus) [direct assay: PMID 15496455]
- Cd36 (located in external side of plasma membrane (part of macrophage)) [direct assay: PMID 15690042]
- Cd36 (located in external side of plasma membrane) [direct assay: PMID 16061696]
- Cd36 (located in membrane raft) [direct assay: PMID 15496455]
- Cd36 (located in plasma membrane) [direct assay: PMID 20582536]